Organism: Mus musculus
Source: miRTarBase
Content: experimentally tested microRNA to target interactions; genes are those of the organism named

Weak evidence from HITS-CLIP聽, PMID 24038734 (1):
Serping1

microRNA: hsa-miR-3606-5p
